Serratia infection
KEGG disease H00303
Category: Bacterial infectious disease

Serratia species are gram-negative bacilli of the Enterobacteriaceae that cause hospital-acquired infection. Numerous outbreaks have been reported in association with medical devices and neonatal intensive care unit. S. marcescens strains that have been involved in outbreaks have often been resistant to multiple antibiotics.

Pathogens:
* Serratia marcescens
* Serratia proteamaculans
* Serratia liquefaciens
* Serratia sarumanii K-M0706

Classification:
* Human diseases in ICD-11 classification > 01 Certain infectious or parasitic diseases > Other bacterial diseases > 1C41  Bacterial infection of unspecified site
* Genome-based classification of infectious diseases > Bacterial infections > Infections caused by enterobacteria

Comment:
* Infections caused by S. marcescens may be difficult to treat because of resistance to a variety of antibiotics, including ampicillin and first and second generation cephalosporins.

Cross-references:
* ICD-11: 1C41
* MeSH: D016868

References:
* Mahlen SD. Serratia infections: from military experiments to current practice. Clin Microbiol Rev 24:755-91 (2011) doi:10.1128/CMR.00017-11
* Hejazi A and Falkiner FR. Serratia marcescens. J Med Microbiol 46:903-12 (1997) PMID:9368530
* van Ogtrop ML et al. Serratia marcescens infections in neonatal departments: description of an outbreak and review of the literature. J Hosp Infect 36:95-103 (1997) PMID:9211156
